OLFML2A (olfactomedin-like 2A)
Signalling relations curated in SPIKE. Organism: Homo sapiens.

- Upstream: MYC inhibits (-) OLFML2A by transcription regulation. MYC putative target genes [Zeller 2006, PMID 17093053]